Reaction: NADH + diphosphate + CO2 + 2dmmq7 = 1,4-dihydroxy-2-naphthoate + all-trans-heptaprenyl diphosphate + NAD(+)
Not balanced or not checked.
Compounds:
- NADH (MNXM10; chebi:57945), C21H27N7O14P2, charge -2, SMILES NC(=O)C1=CN([C@@H]2O[C@H](COP(=O)([O-])OP(=O)([O-])OC[C@H]3O[C@@H](N4C=NC5=C4N=CN=C5N)[C@H](O)[C@@H]3O)[C@@H](O)[C@H]2O)C=CC1
- diphosphate (MNXM11; chebi:33019), HO7P2, charge -3, SMILES [H]OP(=O)([O-])OP(=O)([O-])[O-]
- CO2 (MNXM13; chebi:16526), CO2, charge 0, SMILES O=C=O
- 2dmmq7 (MNXM90597; seedM:cpd11425)
- 1,4-dihydroxy-2-naphthoate (MNXM552; chebi:11173), C11H7O4, charge -1, SMILES O=C([O-])C1=C(O)C2=C(C=CC=C2)C(O)=C1
- all-trans-heptaprenyl diphosphate (MNXM731634; chebi:58206), C35H57O7P2, charge -3, SMILES CC(C)=CCC/C(C)=C/CC/C(C)=C/CC/C(C)=C/CC/C(C)=C/CC/C(C)=C/CC/C(C)=C/COP(=O)([O-])OP(=O)([O-])[O-]
- NAD(+) (MNXM8; chebi:57540), C21H26N7O14P2, charge -1, SMILES NC(=O)C1=CC=C[N+]([C@@H]2O[C@H](COP(=O)([O-])OP(=O)([O-])OC[C@H]3O[C@@H](N4C=NC5=C4N=CN=C5N)[C@H](O)[C@@H]3O)[C@@H](O)[C@H]2O)=C1

The same reaction in each source database:
- ModelSEED: NAD + 1-4-Dihydroxy-2-naphthoate + all-trans-Heptaprenyl diphosphate = NADH + CO2 + PPi + H+ + 2dmmq7

Names: 1,4-dihydroxy-2-naphthoate octaprenyltransferase; DHNAOT7

Source identifiers: ModelSEED rxn05267
MetaNetX MNXR134831
